# CAF1
Organism: Homo sapiens
Source: UniProt family, family

Members (5):
CNOT7, CNOT8, PARN, PNLDC1, TOE1